Kinase: MAP2K4 (mitogen-activated protein kinase kinase 4)
Species: Homo sapiens
Database: PhosphoSitePlus kinase-substrate dataset
Notation: residue and position, then seven residues on each side, with modifiable residues in lower case

Substrates (6):
- RXRA (retinoid X receptor alpha): Y249 VEPKTETyVEANMGL (in vitro)
- MAPK10 (mitogen-activated protein kinase 10): Y223 tsFMMtPyVVtRYYR in Pkinase (in vivo); Y223 TSFMMtPyVVTRYYR in Pkinase (in vitro)
- MAP2K4 (mitogen-activated protein kinase kinase 4): S257 ISGQLVDsIAKtRDA in Pkinase (in vitro); T261 LVDsIAKtRDAGCRP in Pkinase (in vitro)
- MAPK8 (mitogen-activated protein kinase 8): Y185 TSFMMtPyVVTRYYR in Pkinase (in vitro); Y185 tsFMMtPyVVtRYYR in Pkinase (in vivo and in vitro); T228 GGVLFPGtDHIDQWN in Pkinase (in vitro); S377 GVIRGQPsPLAQVQQ (in vitro); T183 AGtsFMMtPyVVtRY in Pkinase (in vitro); T183 AGTSFMMtPyVVTRY in Pkinase (in vitro); S284 DVLFPADsEHNKLKA in Pkinase (in vitro)
- MAPK14 (mitogen-activated protein kinase 14): T180 RHtDDEMtGyVAtRW in Pkinase (in vivo and in vitro); Y182 tDDEMtGyVAtRWYR in Pkinase (in vivo and in vitro)
- MAPK9 (mitogen-activated protein kinase 9): Y185 tNFMMtPyVVtRYYR in Pkinase (in vivo and in vitro)
